A KEGG ortholog group

## Functional classification
* KEGG Orthology (KO) > Not Included in Pathway or Brite > Unclassified: signaling and cellular processes > Signaling proteins

This ortholog is anamorsin.
KEGG ortholog K22746
Symbol: CIAPIN1, DRE2

## Genes in model organisms
* Homo sapiens (human): CIAPIN1
* Mus musculus (house mouse): Ciapin1
* Drosophila melanogaster (fruit fly): CIAPIN1
* Caenorhabditis elegans (nematode): T20B12.7
* Saccharomyces cerevisiae (budding yeast): DRE2
* Arabidopsis thaliana (thale cress): AT5G18400
* Rattus norvegicus (rat): Ciapin1
* Danio rerio (zebrafish): ciapin1
* Schizosaccharomyces pombe (fission yeast): dre2
* Oryza sativa japonica (Japanese rice): 4337380, OsJ_16663

## Cross-references
* COG: COG5636

## References
* Shibayama H et al. Identification of a cytokine-induced antiapoptotic molecule anamorsin essential for definitive hematopoiesis. J Exp Med 199:581-92 (2004) doi:10.1084/jem.20031858
